syntenin-1
KEGG ortholog K17254
Symbol: SDCBP

## Functional classification
  KEGG Orthology (KO) > Brite Hierarchies > Protein families: signaling and cellular processes > Exosome
  Exosome > Exosomal proteins > Proteins found in most exosomes

## Genes in model organisms
  Homo sapiens (human): SDCBP2, SDCBP
  Mus musculus (house mouse): Sdcbp2, Sdcbp
  Rattus norvegicus (rat): Sdcbp2, Sdcbp
  Danio rerio (zebrafish): sdcbp2, sdcbp

## Cross-references
  GO: 0008093 0005137 0045545

## References
  Grootjans JJ et al. Syntenin-syndecan binding requires syndecan-synteny and the co-operation of both PDZ domains of syntenin. J Biol Chem 275:19933-41 (2000) doi:10.1074/jbc.M002459200
  Fernandez-Larrea J et al. A role for a PDZ protein in the early secretory pathway for the targeting of proTGF-alpha to the cell surface. Mol Cell 3:423-33 (1999) doi:10.1016/S1097-2765(00)80470-0
